Organism: Homo sapiens
Source: GPCRdb, functional category of intercellular communication
Parent category: receptor

Members (5):
- S1PR1, S1PR2, S1PR3, S1PR4, S1PR5

Category: class a rhodopsin lipid lysophospholipid s1p